SDHC: pathway-derived functional interactions
Reactome functional interaction network. Organism: Homo sapiens.

- SDHC is functionally linked, without direction, to [same complex, shared input] SDHA, SDHB.
- SDHC is functionally linked, without direction, to [same complex] SDHD.
- SDHC is functionally linked, without direction, to [shared input] SDHAF1, SDHAF3.
- SDHC is inhibited by (-) [inhibition] TRAP1.